Relations of Homo sapiens MIR3140 in Comparative Toxicogenomics Database, through Pathway Commons

MIR3140 is affected by herbicide [PMID 28711546]; sodium arsenite [PMID 34032870].